VISS syndrome
KEGG disease H02703
Category: Congenital malformation

VISS syndrome (vascular aneurysm, immune dysregulation, skeletal anomalies, and skin and joint laxity) is a syndromic connective tissue disorder caused by bi-allelic mutations in IPO8. Importin 8, encoded by IPO8, is a ubiquitously expressed member of the importin-beta protein family that translocates cargo molecules. It has been suggested that the cargoes of importin 8 include TGF-beta signaling components such as SMAD.

[Genes]
- IPO8 (importin 8)

[Classification]
- Human diseases in ICD-11 classification > 20 Developmental anomalies > Multiple developmental anomalies or syndromes > LD28  Syndromes with connective tissue involvement as a major feature

[Cross-references]
- ICD-11: LD28.Y
- OMIM: 619472

[References]
- Van Gucht I et al. A human importin-beta-related disorder: Syndromic thoracic aortic aneurysm caused by bi-allelic loss-of-function variants in IPO8. Am J Hum Genet 108:1115-1125 (2021) doi:10.1016/j.ajhg.2021.04.019
- Ziegler A et al. Bi-allelic variants in IPO8 cause a connective tissue disorder associated with cardiovascular defects, skeletal abnormalities, and immune dysregulation. Am J Hum Genet 108:1126-1137 (2021) doi:10.1016/j.ajhg.2021.04.020
